Organism: Nakamurella multipartita DSM 44233
Source: RegPrecise 3
Regulator type: Transcription factor
Regulation mode: repressor
Size: 5 genes in 3 operons
Method: comparative genomics reconstruction; positions are relative to the first gene's start codon

Regulated operons:
- rpmB2. Site: TAACGAGACCGATTCTCAGTA at -127 (score 4.7). Genes: rpmB2 (Namu_3856): LSU ribosomal protein L28p.
- rpmG2. Site: TACTGAGAATCGGTCTCGTTA at -44 (score 4.7). Genes: rpmG2 (Namu_3855): LSU ribosomal protein L33p.
- Namu_1072-znuA2-SCO0472. Site: TAACGAGAACCGTTCTCAGTA at -28 (score 5.1). Genes: Namu_1072: hypothetical protein; znuA2 (Namu_1071): Zinc ABC transporter, periplasmic-binding protein ZnuA; SCO0472 (Namu_1070): WD40/YVTN repeat-like-containing domain.

Regulon: Zur regulon
Biological process: Zinc homeostasis
Effector: Zinc ion, (Zn2+)
Regulator family: FUR
Regulator locus tag: Namu_0066
Regulog: Zur - Actinobacteria
